N-acetylmuramate degradation in Escherichia coli O157:H7 (strain TW14359 / EHEC)

Class: Amino-sugar metabolism

Regulator: HTH-type transcriptional regulator MurR, gene murR (ECSP_3374), UniProt C6UQ16
  Function: Represses the expression of the murPQ operon involved in the uptake and degradation of N-acetylmuramic acid (MurNAc). Binds to two adjacent inverted repeats within the operator region. MurNAc 6-phosphate, the substrate of MurQ, is the specific inducer that weakens binding of MurR to the operator.
